A biochemical reaction

Equation
Protein lysine + 2-Oxoglutarate + Oxygen <=> Procollagen 5-hydroxy-L-lysine + Succinate + CO2

Compounds
Oxygen (C00007, O2)
CO2 (C00011, CO2)
2-Oxoglutarate (C00026, C5H6O5)
Succinate (C00042, C4H6O4)
Procollagen 5-hydroxy-L-lysine (C01211, C7H13N3O3R2)
Protein lysine (C02188, C7H13N3O2R2)

Substrate-product pairs
Procollagen 5-hydroxy-L-lysine / Protein lysine (RC00709)

Pathways
Lysine degradation (map00310)
Metabolic pathways (map01100)

Name of this reaction: [procollagen]-L-lysine,2-oxoglutarate:oxygen oxidoreductase (5-hydroxylating)
KEGG reaction R03376

Enzymes
procollagen-lysine 5-dioxygenase (EC 1.14.11.4)

Orthologs
procollagen-lysine,2-oxoglutarate 5-dioxygenase 1 (PLOD1, K00473): human PLOD1
procollagen-lysine,2-oxoglutarate 5-dioxygenase 2 (PLOD2, K13645): human PLOD2
lysyl hydroxylase/galactosyltransferase/glucosyltransferase (PLOD3, K13646): human PLOD3
procollagen-lysine,2-oxoglutarate 5-dioxygenase, invertebrate (PLODN, K13647)

Cross-references
RHEA: 16572
